DNA polymerase III subunit theta (holE, b1842, UniProt P0ABS8)

Organism: Escherichia coli K-12 MG1655
EC: 2.7.7.7
Location: Cytoplasmic
General function: Involved in DNA binding
Specific function: The exact function of the theta subunit is unknown

Reactions:
dATP + DNA <=> Pyrophosphate + DNA
dGTP + DNA <=> Pyrophosphate + DNA
dCTP + DNA <=> Pyrophosphate + DNA
Deoxynucleoside triphosphate + DNA <=> Pyrophosphate

Metabolites:
dATP; dCTP; dGTP; Pyrophosphate; Thymidine 5'-triphosphate

Gene Ontology:
Function: binding; catalytic activity; DNA binding; DNA polymerase activity; DNA-directed DNA polymerase activity; nucleic acid binding; nucleotidyltransferase activity; transferase activity; transferase activity, transferring phosphorus-containing groups
Process: cellular macromolecule metabolic process; DNA metabolic process; DNA replication; macromolecule metabolic process; metabolic process

References:
PMID 9278503, PMID 8341603, PMID 16738553, PMID 9097040, PMID 1575709, PMID 8505306